Pathway figure: Targeting mTOR as a Cancer Therapy: Recent Advances in Natural Bioactive Compounds and Immunotherapy
Paper: Targeting mTOR as a Cancer Therapy: Recent Advances in Natural Bioactive Compounds and Immunotherapy. Abdelhakim Bouyahya, et al. Cancers (Basel). 2022 Nov;14(22):5520. PMC9688668, F2
Possible Homo sapiens genes, matched automatically to the figure's text: GRB2, IRS1, PI3, PTEN, TSC2, RHEB, TNF, DEPTOR
Possible Mus musculus genes, matched automatically to the figure's text: ras, Grb2, Irs1, Pten, Tsc2, Rheb, Mtor, Mlst8, Tnf, Deptor

Caption: The mTOR pathway. mTORC1, also known as the rapamycin-sensitive complex, is made up of four proteins: mTOR, raptor, mLST8, and PRAS40. TSC1/2-Rheb is mTORC1’s primary upstream regulator. mTORC1 regulates protein translation by phosphorylating S6K1 and 4EBP1 via the TSC1/2-Rheb axis, which integrates cellular energy levels, growth hormones, and Wnt signals. Rheb, TSC1/2, AMPK, Rag, and Akt are the key upstream regulators of mTORC1. When mTORC1 is active at the lysosome membrane, it phosphorylates 4E-BP1, S6K, SREBP, and some autophagy components, all of which influence protein synthesis, lipid and lysosome production, energy metabolism, and autophagy. On the other hand, little is known about mTORC2’s upstream regulators.
